A lipid-related gene of Mus musculus (LIPID MAPS Proteome Database).

Function: Mediates the transport of acylcarnitines of different length across the mitochondrial inner membrane from the cytosol to the mitochondrial matrix for their oxidation by the mitochondrial fatty acid-oxidation pathway. {ECO:0000250}.
Similarity: Belongs to the mitochondrial carrier (TC 2.A.29) family. {ECO:0000305}.
Similarity: Contains 3 Solcar repeats. {ECO:0000255 PROSITE- ProRule:PRU00282}.
Subcellular Location: Mitochondrion inner membrane {ECO:0000250}; Multi-pass membrane protein {ECO:0000250}.
Tissue Specificity: Widely expressed, with highest levels in the liver, intermediate levels in heart, testis and kidney and low levels in brain, including cortex, cerebellum, hippocampus and hypothalamus. {ECO:0000269 PubMed:19287344}.
Reactome pathways: Import of palmitoyl-CoA into the mitochondrial matrix; Metabolism
GO process: transport (IEA)
GO component: integral component of membrane (IEA); mitochondrial inner membrane (IDA); mitochondrion (IDA)
Domains: Mitochondrial carrier domain; Mitochondrial substrate/solute carrier

The entry described above is Slc25a20, solute carrier family 25 (mitochondrial carnitine/acylcarnitine translocase), member 20 (Mus musculus).